Curated chemical-gene interactions, Comparative Toxicogenomics Database
Organism: Mytilus galloprovincialis

Interactions in context:
- the compound inhibits the reaction [Estradiol results in increased expression of CAT mRNA] (PMID 24316436)

Effects on cell and tissue processes:
- the compound inhibits the reaction [Cadmium Chloride results in increased cellular lipid catabolic process], in Hemocytes (PMID 24316436)
- the compound inhibits the reaction [Estradiol results in increased cellular lipid catabolic process], in Hemocytes (PMID 24316436)
- the compound inhibits the reaction [Cadmium Chloride results in increased cellular response to DNA damage stimulus], in Hemocytes (PMID 24316436)
- the compound inhibits the reaction [Estradiol results in increased cellular response to DNA damage stimulus], in Hemocytes (PMID 24316436)
- the compound inhibits the reaction [Cadmium Chloride results in increased reactive oxygen species metabolic process], in Hemocytes (PMID 24316436)
- the compound inhibits the reaction [Estradiol results in increased reactive oxygen species metabolic process], in Hemocytes (PMID 24316436)
- the compound inhibits the reaction [Cadmium Chloride results in increased superoxide anion generation], in Hemocytes (PMID 24316436)
- the compound inhibits the reaction [Estradiol results in increased superoxide anion generation], in Hemocytes (PMID 24316436)

Compound: Colforsin (MeSH D005576)
